Pathway figure: Endogenous AGE formation and pathobiological actions of RAGE receptor ligands
Paper: Cross-talks in colon cancer between RAGE/AGEs axis and inflammation/immunotherapy. Annachiara Mollace, et al. Oncotarget. 2021 Jun 22;12(13):1281-1295. PMC8238251, F1
Automatic matches of the figure's words to Homo sapiens gene names (unchecked): PC, HMGB1, JAK2, JAK1

Caption: The two cells represented here can be identified as a tumor cell and the stromal counterpart or vice versa. The energy demand of the tumor cell aimed at supporting the high proliferative standard that induces a proportional increase in the glyco-lytic pathway. The increased glycolysis results in an increased production of lactate and aldehydes such as glioxal and methylglioxal. These two aldehydes bind, by Maillards reaction, to the free radicals of the macromolecules, protein and non-protein present in the intracellular microenviroment resulting in adducts of Methylglyoxal, or advanced gly-cated adduct AGEs. These molecules gain extracellular space and bind to their receptors, RAGE. RAGE's expression is induced by the presence of the AGEs. RAGE activation results in the activation of downstream signaling pathways responsible for the release of cytokines, chemokines and growth factors. S-100 proteins DAMP and PAMP and HMBG in response to specific conditions share analogous ability to induce and bind RAGE.
